Left side:
- (9Z,12Z)-octadecadienoate [linoleate]: CHEBI:30245; formula C18H31O2, charge -1; SMILES CCCCC/C=C\C/C=C\CCCCCCCC(=O)[O-]
- reduced [NADPH--hemoprotein reductase]: GENERIC:11964; reactive part FMNH2 (CHEBI:57618)
- O2 [dioxygen]: CHEBI:15379; formula O2, charge 0; SMILES O=O
Right side:
- (13R)-hydroxy-(9Z,11E)-octadecadienoate [13(R)-HODE(1−)]: CHEBI:136655; formula C18H31O3, charge -1; SMILES CCCCC[C@@H](O)/C=C/C=C\CCCCCCCC(=O)[O-]
- oxidized [NADPH--hemoprotein reductase]: GENERIC:11965; reactive part FMN (CHEBI:58210)
- H2O [water]: CHEBI:15377; formula H2O, charge 0; SMILES O
- H(+) [hydron]: CHEBI:15378; formula H, charge 1; SMILES [H+]
Reaction SMILES (left to right): CCCCC/C=C\C/C=C\CCCCCCCC(=O)[O-].CC1=C(C)C=C2C(=C1)NC1=C(NC(=O)NC1=O)N2C[C@H](O)[C@H](O)[C@H](O)COP(=O)([O-])[O-].O=O>>CCCCC[C@@H](O)/C=C/C=C\CCCCCCCC(=O)[O-].CC1=C(C)C=C2C(=C1)/N=C1/C(=O)[N-]C(=O)N=C1N2C[C@H](O)[C@H](O)[C@H](O)COP(=O)([O-])[O-].[H]O[H].[H+]
Status: approved, chemically balanced.

Enzymes curated in Swiss-Prot (1 proteins, 1 organisms):
- Homo sapiens (Human): CYP2C9, Cytochrome P450 2C9 (P11712; physiological direction left-to-right; experimental; PMID:9866708)

Literature: PMID:9866708

These participants make up RHEA:52500: (9Z,12Z)-octadecadienoate + reduced [NADPH--hemoprotein reductase] + O2 = (13R)-hydroxy-(9Z,11E)-octadecadienoate + oxidized [NADPH--hemoprotein reductase] + H2O + H(+)
